Pathway: L-threonine biosynthesis
Organism: Caulobacter vibrioides (strain NA1000 / CB15N) (Caulobacter crescentus)

Class: Amino-acid biosynthesis

Sub-pathway: L-threonine from L-aspartate
Step 4 of 5: Homoserine kinase, gene thrB (CCNA_03475), UniProt B8H4W6, EC 2.7.1.39
  L-homoserine + ATP = O-phospho-L-homoserine + ADP + H(+) [RHEA:13985]
  Evidence for the pathway: by sequence model
